eriodictyol
Mus musculus, Comparative Toxicogenomics Database, MeSH C007619

Eriodictyol results in decreased activity of protein:
- Tnf (PMID 20438634)

Interactions in context:
- eriodictyol inhibits the reaction [Lipopolysaccharides results in increased expression of CXCL10 mRNA] (PMID 19426678)
- eriodictyol inhibits the reaction [Poly I-C results in increased expression of CXCL10 mRNA] (PMID 19426678)
- eriodictyol inhibits the reaction [IFNG protein results in increased abundance of Nitrites] (PMID 23942037)
- eriodictyol inhibits the reaction [Lipopolysaccharides results in increased expression of IL1B mRNA] (PMID 21544733)
- eriodictyol inhibits the reaction [Lipopolysaccharides results in increased expression of IL1B protein] (PMID 21544733, 31860763)
- eriodictyol inhibits the reaction [Lipopolysaccharides results in increased expression of IL6 mRNA] (PMID 21544733)
- eriodictyol inhibits the reaction [Lipopolysaccharides results in increased expression of IL6 protein] (PMID 21544733, 31860763)
- eriodictyol inhibits the reaction [Poly I-C results in increased expression of IRF3 mRNA] (PMID 19426678)
- eriodictyol inhibits the reaction [Lipopolysaccharides results in increased phosphorylation of MAPK8 protein] (PMID 21544733)
- eriodictyol inhibits the reaction [Lipopolysaccharides results in increased activity of MPO protein] (PMID 31860763)
- eriodictyol inhibits the reaction [Lipopolysaccharides results in increased degradation of NFKBIA protein] (PMID 21544733)
- eriodictyol inhibits the reaction [Lipopolysaccharides results in increased expression of NLRP3 protein] (PMID 31860763)
- eriodictyol inhibits the reaction [Lipopolysaccharides results in increased expression of PTGS2 protein] (PMID 31860763)
- eriodictyol inhibits the reaction [lipopolysaccharide, E. coli O26-B6 results in increased expression of TNF protein] (PMID 11123379)
- eriodictyol inhibits the reaction [Lipopolysaccharides results in increased expression of TNF mRNA] (PMID 21544733)
- eriodictyol inhibits the reaction [Lipopolysaccharides results in increased expression of TNF protein] (PMID 21544733, 31860763)

Effects on cell and tissue processes:
- eriodictyol inhibits the reaction [Lipopolysaccharides results in increased leukocyte migration involved in inflammatory response], in Lung (PMID 31860763)
- eriodictyol inhibits the reaction [[Lipopolysaccharides affects lipid catabolic process] which results in increased abundance of Malondialdehyde], in Lung (PMID 31860763)
- eriodictyol inhibits the reaction [Lipopolysaccharides results in increased macrophage migration], in Lung (PMID 31860763)
- eriodictyol inhibits the reaction [Lipopolysaccharides results in increased neutrophil migration], in Lung (PMID 31860763)
- eriodictyol inhibits the reaction [Lipopolysaccharides results in increased positive regulation of nitric oxide biosynthetic process], in Microglia, Cell Line (PMID 23942037)
- eriodictyol inhibits the reaction [[Lipopolysaccharides affects prostaglandin metabolic process] which results in increased abundance of Dinoprostone], in Lung (PMID 31860763)
- eriodictyol inhibits the reaction [Lipopolysaccharides results in decreased superoxide dismutase activity], in Lung (PMID 31860763)
